KCTD10 protein (gene KCTD10, UniProt A6QLV6, BMDBP02653)

Organism: Bos taurus
Type: enzyme
General function: Involved in protein binding

Associated metabolites
Potassium